A lipid-related gene of Arabidopsis thaliana (LIPID MAPS Proteome Database).

EC Number: 2.3.1.-
Disruption Phenotype: No visible phenotype. {ECO:0000269 PubMed:19923239}.
Function: Involved in the esterification of cycloartenol. Not implicated in the formation of sterol esters in flowers or during seed maturation. Has a substrate preference toward saturated fatty acyl donors (16:0 > 18:0 > 16:1 > 18:1). Does not require triacyglycerols (TAGs) as a fatty acyl donor, and is unable to acylate diacylglycerol to produce TAG. {ECO:0000269 PubMed:17885082, ECO:0000269 PubMed:19923239}.
Similarity: Belongs to the wax synthase family. {ECO:0000305}.
Subcellular Location: Membrane {ECO:0000305}; Multi-pass membrane protein {ECO:0000305}.
BioCyc pathways: cuticular wax biosynthesis; wax esters biosynthesis I
GO function: transferase activity, transferring acyl groups (IEA)
GO process: sterol catabolic process (IMP); sterol esterification (IMP)
GO component: integral component of membrane (IEA)
Domains: Wax synthase

Together, these records describe ASAT1, acyl-CoA sterol acyl transferase 1 (Arabidopsis thaliana).